Type: protein
Organism: Homo sapiens

Curated causal relations that act on it:
- RNF4 (E3 ubiquitin-protein ligase RNF4) up-regulates the activity of [this protein] by binding.
  Evidence (PMID 15496512; Homo sapiens): Coactivator RNF4 is involved in the GCH gene expression. Through serial deletion and mutagenesis studies of the GCH promoter, we defined the RNF4-responsive element on GCH proximal promoter as a CCAAT box. RNF4 did not possess specific DNA binding activity toward this CCAAT box, which suggests that RNF4 may be a coactivator of the CCAAT boxbinding protein nuclear factor Y (NF-Y). RNF4 is a coactivator for nuclear factor Y on GTP cyclohydrolase I proximal promoter.

Regulated entity: NFYB
Identifier: P25208
Protein name: Nuclear transcription factor Y subunit beta